S-adenosyl-L-methionine biosynthesis in Methylorubrum populi (strain ATCC BAA-705 / NCIMB 13946 / BJ001) (Methylobacterium populi)

Class: Amino-acid biosynthesis

Sub-pathway: S-adenosyl-L-methionine from L-methionine
Step 1 of 1: S-adenosylmethionine synthase, gene metK (Mpop_3506), UniProt B1ZKT6, EC 2.5.1.6
  L-methionine + ATP + H2O = S-adenosyl-L-methionine + phosphate + diphosphate [RHEA:21080]
  Cofactors: Mg(2+), K(+)
  Location: Cytoplasm
  Function: Catalyzes the formation of S-adenosylmethionine (AdoMet) from methionine and ATP. The overall synthetic reaction is composed of two sequential steps, AdoMet formation and the subsequent tripolyphosphate hydrolysis which occurs prior to release of AdoMet from the enzyme.
  Evidence for the pathway: by sequence model
